Organism: Homo sapiens
Category: Metabolite Pathway / Drug Action

## Summary
Isothipendyl is a first-generation phenothiazine H1-antihistamine. H1-antihistamines interfere with the agonist action of histamine at the H1 receptor and are administered to attenuate inflammatory process in order to treat conditions such as allergic rhinitis, allergic conjunctivitis, and urticaria. Reducing the activity of the NF-κB immune response transcription factor through the phospholipase C and the phosphatidylinositol (PIP2) signalling pathways also decreases antigen presentation and the expression of pro-inflammatory cytokines, cell adhesion molecules, and chemotactic factors. Furthermore, lowering calcium ion concentration leads to increased mast cell stability which reduces further histamine release. First-generation antihistamines readily cross the blood-brain barrier and cause sedation and other adverse central nervous system (CNS) effects (e.g. nervousness and insomnia). Second-generation antihistamines are more selective for H1-receptors of the peripheral nervous system (PNS) and do not cross the blood-brain barrier. Consequently, these newer drugs elicit fewer adverse drug reactions.

## Steps
1. Transport: Calcium [Endoplasmic Reticulum] => Calcium [Cytoplasm]; transporter: Inositol 1,4,5-trisphosphate receptor type 1 (ITPR1)
2. Histamine H1 receptor (Homo sapiens)_Gαq (Homo sapiens)_Guanosine diphosphate_Gβγ (Homo sapiens) (HRH1, GNAQ, GNB1, GNG2) => Histamine_Histamine H1 receptor (Homo sapiens) (HRH1) + Guanosine triphosphate_Gαq (Homo sapiens) (GNAQ) + Gβγ (GNB1, GNG2); in Cell Membrane
3. Water + phosphatidylinositol 4,5-bisphosphate => 1,2-diacyl-sn-glycerol + Inositol 1,4,5-trisphosphate; enzyme: 1-phosphatidylinositol 4,5-bisphosphate phosphodiesterase beta-1 (PLCB1); in Cell Membrane

## Regulation
[Guanosine triphosphate:Gαq] activates (+) Phospholipase C, beta 1
Histamine activates (+) [Histamine H1 receptor:Gαq:Guanosine diphosphate:Gβγ]
1,2-Diacyl-sn-glycerol activates (+) protein kinase C beta
Inositol 1,4,5-trisphosphate activates (+) Inositol 1,4,5-trisphosphate receptor type 1 (ITPR1)
protein kinase C beta activates (+) Nuclear factor NF-kappa-B p105 subunit (NFKB1)
Calcium activates (+) protein kinase C beta
Isothipendyl inhibits (-) [Histamine:Histamine H1 receptor]

## Linked pathways
Mast Cells Release Histamine via Histamine

## Proteins
Gβ (GNB1, P62873); Protein kinase C beta type (PRKCB, P05771); Inositol 1,4,5-trisphosphate receptor type 1 (ITPR1, Q14643); Guanine nucleotide-binding protein G(q) subunit alpha (GNAQ, P50148); 1-phosphatidylinositol 4,5-bisphosphate phosphodiesterase beta-1 (PLCB1, Q9NQ66); Gγ (GNG2, P59768); Nuclear factor NF-kappa-B p105 subunit (NFKB1, P19838); Histamine H1 receptor (HRH1, P35367)

## Metabolites
1,2-diacyl-sn-glycerol; Calcium; Guanosine diphosphate; Guanosine triphosphate; Histamine; Inositol 1,4,5-trisphosphate; Isothipendyl; Water; phosphatidylinositol 4,5-bisphosphate

## References
PMID 22035879, PMID 7913608, PMID 2174351, PMID 11118617, PMID 10760467, PMID 9628581, PMID 27108799, PMID 3095147, PMID 16710414, PMID 10833460, PMID 17974005

Pathway: Isothipendyl H1-Antihistamine Action (SMP0059716, PW060659)